Schematic diagram illustrates the mechanism for the effect of the oxalate/LCN2/ERK and p-ERK and the expressions of LCN2, PTGS1, GPX3 and MMD axises on renal epithelial cell damage during kidney stone formation
Increased expression of LCN2 formed a positive feedback loop with activation of the ERK pathway in human kidney cells during kidney stone formation. Zhang Hui, et al. Sci Rep. 2020;10:21287. PMC7718880, F8

The schematic diagram illustrates the mechanism for the effect of the oxalate/LCN2/ERK and p-ERK and the expressions of LCN2, PTGS1, GPX3 and MMD axises on renal epithelial cell damage during kidney stone formation. Activation of ERK1/2 by oxalate stimulation promotes the expressions of LCN2 and other proteins. Then LCN2, in turn, activates the ERK signaling pathway through its receptor.

Automatic matches of the figure's words to Homo sapiens gene names (unchecked): LCN2, GPX3, PTGS1, MMD
